L-leucine biosynthesis in Alcanivorax borkumensis (strain ATCC 700651 / DSM 11573 / NCIMB 13689 / SK2)

Class: Amino-acid biosynthesis

Sub-pathway: L-leucine from 3-methyl-2-oxobutanoate
Step 1 of 4: 2-isopropylmalate synthase, gene leuA (ABO_2437), UniProt Q0VLR3, EC 2.3.3.13
  3-methyl-2-oxobutanoate + acetyl-CoA + H2O = (2S)-2-isopropylmalate + CoA + H(+) [RHEA:21524]
  Cofactors: Mg(2+)
  Location: Cytoplasm
  Evidence for the pathway: by sequence model
Step 2 of 4: 3-isopropylmalate dehydratase large subunit, gene leuC (ABO_1470), UniProt Q0VPI0, EC 4.2.1.33
  (2R,3S)-3-isopropylmalate = (2S)-2-isopropylmalate [RHEA:32287]
  Cofactors: [4Fe-4S] cluster
  Evidence for the pathway: by sequence model
Step 2 of 4: 3-isopropylmalate dehydratase small subunit, gene leuD (ABO_1469), UniProt Q0VPI1, EC 4.2.1.33
  (2R,3S)-3-isopropylmalate = (2S)-2-isopropylmalate [RHEA:32287]
  Evidence for the pathway: by sequence model
